SCW11 (SGD:S000002996)
Organism: Saccharomyces cerevisiae S288C
Type: Gene Ontology causal activity model

Annotated activities:
- SCW11 has glucan endo-1,3-beta-D-glucosidase activity [sequence similarity: PMID 9748433]
- SCW11 has no recorded biological process [no data found: GO_REF:0000015]
Other statements:
- SCW11 (located in cell periphery) [high throughput direct assay: PMID 26928762]
- SCW11 (located in fungal-type cell wall) [direct assay: PMID 9748433]